MetaCyc pathway: bikaverin biosynthesis

7 reactions in ModelSEED biochemistry, ordered through shared intermediates.

1. rxn43501 | unnamed reaction | 8 H+ + 9 Malonyl-CoA + ACP <=> 9 CoA + 9 CO2 + CPD-18209
2. rxn44447 | unnamed reaction | CPD-18209 <=> 3 H2O + ACP + 3,8,10,11-tetrahydroxy-1-methyl-12H-benzo[b]xanthen-12-one
3. rxn46731 | unnamed reaction | NADPH + O2 + H+ + 3,8,10,11-tetrahydroxy-1-methyl-12H-benzo[b]xanthen-12-one => H2O + NADP + 7-hydroxy-pre-bikaverin
4. rxn44354 | unnamed reaction | NAD-P-OR-NOP + 7-hydroxy-pre-bikaverin <=> 2 H+ + NADH-P-OR-NOP + 7,10-diketo-pre-bikaverin
5. rxn45670 | unnamed reaction | NADPH + O2 + H+ + 7,10-diketo-pre-bikaverin => H2O + NADP + 6-hydroxy-7,10-diketo-pre-bikaverin
6. rxn41488 | unnamed reaction | S-Adenosyl-L-methionine + 6-hydroxy-7,10-diketo-pre-bikaverin <=> S-Adenosyl-homocysteine + 6-hydroxy-7,10-diketo-3-O-methyl-pre-bikaverin
7. rxn47302 | unnamed reaction | S-Adenosyl-L-methionine + 6-hydroxy-7,10-diketo-3-O-methyl-pre-bikaverin <=> S-Adenosyl-homocysteine + Bikaverin

Classes: Polyketide Biosynthesis; Secondary Metabolite Biosynthesis